Reaction: L-Cysteine + 1,4-Dithiothreitol <-> L-Alanine + Hydrogen sulfide + Oxidized dithiothreitol (SABIO-RK)

Arabidopsis thaliana: molybdenum cofactor sulfurtransferase (EC 2.8.1.9), ABA3 (Q9C5X8). Source: Characterization of the NifS-like domain of ABA3 from Arabidopsis thaliana provides insight into the mechanism of molybdenum cofactor sulfuration (PMID 15561708).
  L-Cysteine + 1,4-Dithiothreitol => L-Alanine + Hydrogen sulfide + Oxidized dithiothreitol; cofactor Pyridoxal phosphate; rate law Michaelis-Menten; recombinant; pH 9.3, 37 °C; concentration(1,4-Dithiothreitol) 0.001 M, concentration(L-Cysteine) 1e-05 to 0.001 M, Km(L-Cysteine) 5e-05 M, specific enz. activity 0.06167 mol s^-1 mol^-1